Organism: Bos taurus
Type: enzyme
General function: Involved in binding
Specific function: Catalyzes the transport of 2-oxoglutarate across the inner mitochondrial membrane in an electroneutral exchange for malate or other dicarboxylic acids, and plays an important role in several metabolic processes, including the malate-aspartate shuttle, the oxoglutarate/isocitrate shuttle, in gluconeogenesis from lactate, and in nitrogen metabolism. Maintains mitochondrial fusion and fission events, and the organization and morphology of cristae. Involved in the regulation of apoptosis.

## Associated metabolites
L-Aspartic acid; Isocitric acid; Oxoglutaric acid; Nitrogen

Protein: Mitochondrial 2-oxoglutarate/malate carrier protein (gene SLC25A11, UniProt P22292, BMDBP01814)